# Z-Tyr-Leu-NHOH
KEGG compound C02203
Also called: Benzyloxycarbonyl-Tyr-Leu-NHOH; Cbz-Tyr-Leu-NHOH

## Properties
Formula: C23H29N3O6
Exact mass: 443.2056
Mol weight: 443.4929

## Cross-references
PubChem: 5271
ChEBI: 10099 177445 188872
NIKKAJI: J2.735.643E
